IL6-AMP.PD (SBML model, repository COVID-19-Causal-Reasoning/CovidPathways)

[-:-] Given input is not a valid SBGN-ML file. [consumption:id_86] Invalid target port [production:id_83] Invalid source port [production:id_87] Invalid source port [consumption:id_94] Invalid target port [production:nwtE_00872d78-de08-4c21-a969-5631187d3cf0] Invalid source port [production:nwtE_fa9704ac-8a71-49c9-afdc-9c5870a7f6a5] Invalid source port [consumption:id_134] Invalid target port [consumption:id_150] Invalid target port [consumption:nwtE_ab954f79-1604-4d2c-90f5-9de3e466f829] Invalid target port [production:id_135] Invalid source port [consumption:id_74] Invalid target port [production:nwtE_51d05797-0fbd-4d27-89a1-38ff1c9f1b9a] Invalid source port [production:nwtE_46c3b9af-4a21-449f-a6fb-f12c98a735f3] Invalid source port [consumption:id_98] Invalid target port [consumption:id_82] Invalid target port [PROCESS:id_73] Ports are not used in process [PROCESS:id_85] Ports are not used in process [PROCESS:id_97] Ports are not used in process [PROCESS:id_93] Ports are not used in process [PROCESS:id_133] Ports are not used in process [PROCESS:id_149] Ports are not used in process [PROCESS:nwtN_dc5a2df6-0ef0-47f4-a34d-ca8af570c212] Ports are not used in process [StateTransitionReaction:nwtN_dc5a2df6-0ef0-47f4-a34d-ca8af570c212] At least one reactant is required [PROCESS:nwtN_83bb357c-edb0-4bf8-9e14-c8d32a7b4fae] Ports are not used in process [StateTransitionReaction:nwtN_83bb357c-edb0-4bf8-9e14-c8d32a7b4fae] At least one reactant is required [PROCESS:id_81] Ports are not used in process

Compartments: Cytosol (size 1); Cell Membrane (size 1); Endosome (size 1); Blood Stream (size 1); Cell (size 1); default (size 1)

Species
- IL6R [default]: symbol species_0; initial 0
- IL6 [default]: symbol species_2; initial 0
- species_4 [Blood Stream]: initial 0
- species_6 [Cytosol]: initial 0
- IL6 [default]: symbol species_8; initial 0
- Sars_CoV_2 [default]: symbol species_10; initial 0
- Angiotensin_II [Blood Stream]: symbol species_12; initial 0
- STAT3 [Cytosol]: symbol species_13; initial 0
- ACE2 [Cell Membrane]: symbol species_15; initial 0
- EGFR [default]: symbol species_16; initial 0
- NFKB1 [Cytosol]: symbol species_18; initial 0
- IL6R [Cell Membrane]: symbol species_19; initial 0
- TLR [Endosome]: symbol species_20; initial 0
- EGF [Cytosol]: symbol species_22; initial 0
- EGFR [Cytosol]: symbol species_23; initial 0
- TNF [Cytosol]: symbol species_24; initial 0
- ADAM17 [Cell Membrane]: symbol species_25; initial 0
- IL6ST [Cytosol]: symbol species_27; initial 0
- AGTR1 [Cell Membrane]: symbol species_29; initial 0
- species_30 [Endosome]: initial 0
- ACE2 [default]: symbol species_31; initial 0
- species_33 [Cytosol]: initial 0
- IL6 [Cytosol]: symbol species_35; initial 0
- species_37 [Cell Membrane]: initial 0
- ACE2 [default]: symbol species_39; initial 0
- species_40 [Cytosol]: initial 0
- TNF [Cytosol]: symbol species_42; initial 0
- IL6R [Cytosol]: symbol species_43; initial 0
- Tmpress2 [Cell Membrane]: symbol species_45; initial 0
- SARS_COV_2 [default]: symbol species_47; initial 0
- IL6ST [default]: symbol species_49; initial 0
- AGTR1 [Cell Membrane]: symbol species_51; initial 0
- EGF [default]: symbol species_52; initial 0
- NFKB1 [Cytosol]: symbol species_54; initial 0
- STAT3 [Cytosol]: symbol species_55; initial 0
- CRS [default]: symbol species_57; initial 0
- ADAM17 [Cell Membrane]: symbol species_60; initial 0
- Sars_CoV_2 [default]: symbol species_61; initial 0

Reactions
1. id_81 (biochemical reaction): AGTR1 [Cell Membrane] (species_51) => AGTR1 [Cell Membrane] (species_29)
   catalyst: Angiotensin_II [Blood Stream]
2. SbmlReactionExporter_0 (biochemical reaction): species_40 [Cytosol] + IL6ST [Cytosol] => species_33 [Cytosol]
3. id_97 (biochemical reaction): IL6R [Cell Membrane] => IL6R [Cytosol]
   catalyst: ADAM17 [Cell Membrane] (species_60)
4. SbmlReactionExporter_1 (biochemical reaction): species_37 [Cell Membrane] => species_30 [Endosome]
   stimulator: Tmpress2 [Cell Membrane]
5. SbmlReactionExporter_2: IL6 [default] (species_8) => CRS [default]
6. id_93 (biochemical reaction): TNF [Cytosol] (species_24) => TNF [Cytosol] (species_42)
   catalyst: ADAM17 [Cell Membrane] (species_60)
7. id_73 (biochemical reaction): Angiotensin_II [Blood Stream] => species_4 [Blood Stream]
   catalyst: ACE2 [Cell Membrane]
8. SbmlReactionExporter_3 (biochemical reaction): ACE2 [Cell Membrane] + Sars_CoV_2 [default] (species_10) => species_37 [Cell Membrane]
9. SbmlReactionExporter_4 (biochemical reaction): STAT3 [Cytosol] (species_13) => STAT3 [Cytosol] (species_55)
   catalyst: species_33 [Cytosol]
10. id_149 (biochemical reaction): EGFR [Cytosol] + EGF [Cytosol] => species_6 [Cytosol]
   stimulator: ADAM17 [Cell Membrane] (species_60)
11. id_133 (biochemical reaction): NFKB1 [Cytosol] (species_54) => NFKB1 [Cytosol] (species_18)
   stimulators: TNF [Cytosol] (species_42), species_6 [Cytosol]
12. SbmlReactionExporter_5 (biochemical reaction): IL6 [Cytosol] + IL6R [Cytosol] => species_40 [Cytosol]
13. id_85 (biochemical reaction): ADAM17 [Cell Membrane] (species_25) => ADAM17 [Cell Membrane] (species_60)
   catalyst: AGTR1 [Cell Membrane] (species_29)